Caravagna2010 - Tumour suppression by immune system (BioModels BIOMD0000000912)

Organism: Homo sapiens
Publication: PMID 20580640

Tumour suppression by immune system through stochastic oscillations GiulioCaravagnaa Albertod’Onofriob PaoloMilazzoa RobertoBarbutia https://doi.org/10.1016/j.jtbi.2010.05.013
Abstract
The well-known Kirschner–Panetta model for tumour–immune System interplay [Kirschner, D., Panetta, J.C., 1998. Modelling immunotherapy of the tumour–immune interaction. J. Math. Biol. 37 (3), 235–252] reproduces a number of features of this essential interaction, but it excludes the possibility of tumour suppression by the immune system in the absence of therapy. Here we present a hybrid–stochastic version of that model. In this new framework, we show that in reality the model is also able to reproduce the suppression, through stochastic extinction after the first spike of an oscillation.

Compartments: compartment (size 1)

Species
- T: initial 1; EFO:0000616
- E: initial 1; NCIT:C132890
- I: initial 1; UniProt P60568 IL2

Reactions
1. Induction of tumor: (nothing) => T
   rate = compartment * Function_for_induction_of_tumor(r2, T, b, V)
   GO:0002355
2. Removal of tumor from the system by the action of immune response: T => (nothing)
   modifier: E (raises the rate)
   rate = compartment * Function_for_removal_of_the_tumor(a, T, g2, V, E)
3. Activation and transfer of effector cells to the action site: (nothing) => E
   modifiers: I, T (raises the rate)
   rate = compartment * Function_for_activation_and_transfer_of_effector_cells_to_the_tumor_site(p1, I, g1, E, c, T, V, s1)
   GO:0002418
4. Deactivation and removal of effector cells from the site of tumor: E => (nothing)
   rate = compartment * Function_for_deactivation_and_removal_of_effector_cells_from_the_site_of_tumor(mu2, E)
   GO:0002837
5. Activation of interleukin 2: (nothing) => I
   modifiers: T (raises the rate), E (raises the rate)
   rate = compartment * Function_for_activation_of_interleukin_2(p2, V, T, E, g3, s2)
   GO:0070970
6. Deactivation of interleukin2: I => (nothing)
   rate = compartment * Function_for_deactivation_of_interleukin_2(mu3, I)
   GO:0070970

Functions
- Function_for_removal_of_the_tumor(a, T, g2, V, E) = a * T / (g2 * V + T) * E
- Function_for_induction_of_tumor(r, T, b, V) = r * T * (1 - b / V * T)
- Function_for_deactivation_of_interleukin_2(mu3, I) = mu3 * I
- Function_for_activation_of_interleukin_2(p2, V, T, E, g3, s2) = p2 / V * T * E / (g3 * V + T) + s2
- Function_for_activation_and_transfer_of_effector_cells_to_the_tumor_site(p1, I, g1, E, c, T, V, s1) = p1 * I / (g1 * I) * E + c * T + V * s1
- Function_for_deactivation_and_removal_of_effector_cells_from_the_site_of_tumor(mu2, E) = mu2 * E

Parameters
r2 = 0.18; b = 1e-09; a = 1; g2 = 100000; p1 = 0.1245; g1 = 2e+07; mu2 = 0.03; c = 0.02; p2 = 5; g3 = 1000; mu3 = 10; V = 3.2
s1 = 0; s2 = 0